Participants:
- L-cystine [L-cystine zwitterion] (outside): CHEBI:35491; formula C6H12N2O4S2, charge 0; SMILES [NH3+][C@@H](CSSC[C@H]([NH3+])C(=O)[O-])C(=O)[O-]
- L-glutamate [L-glutamate(1−)] (inside): CHEBI:29985; formula C5H8NO4, charge -1; SMILES [NH3+][C@@H](CCC(=O)[O-])C(=O)[O-]
- L-cystine [L-cystine zwitterion] (inside): CHEBI:35491; formula C6H12N2O4S2, charge 0; SMILES [NH3+][C@@H](CSSC[C@H]([NH3+])C(=O)[O-])C(=O)[O-]
- L-glutamate [L-glutamate(1−)] (outside): CHEBI:29985; formula C5H8NO4, charge -1; SMILES [NH3+][C@@H](CCC(=O)[O-])C(=O)[O-]
Reaction SMILES (left to right): [NH3+][C@@H](CSSC[C@H]([NH3+])C(=O)[O-])C(=O)[O-].[NH3+][C@@H](CCC(=O)[O-])C(=O)[O-]>>[NH3+][C@@H](CSSC[C@H]([NH3+])C(=O)[O-])C(=O)[O-].[NH3+][C@@H](CCC(=O)[O-])C(=O)[O-]
Status: approved, transport across a membrane, chemically balanced.

Enzymes curated in Swiss-Prot (3 proteins, 3 organisms):
- Homo sapiens (Human): SLC7A11, Cystine/glutamate transporter (Q9UPY5; experimental; PMID:11133847, PMID:11417227, PMID:14722095, PMID:15151999, PMID:34880232, PMID:35245456, PMID:35352032, PMID:40280132)
- Mus musculus (Mouse): Slc7a11, Cystine/glutamate transporter (Q9WTR6; experimental; PMID:10206947, PMID:12235164, PMID:16037214, PMID:16144837, PMID:17035536, PMID:11136724)
- Pongo abelii (Sumatran orangutan) (Pongo pygmaeus abelii): SLC7A11, Cystine/glutamate transporter (Q5RAG7; by similarity)

Literature: PMID:10206947, PMID:34120018

These participants make up RHEA:70995: L-cystine(out) + L-glutamate(in) = L-cystine(in) + L-glutamate(out)
Cross-references: Reactome R-HSA-378513.3; MetaCyc TRANS-RXN-211
